The Blood Vessel Epicardial Substance (BVES) Family (TC 8.A.129)
============================================================

Transporter Classification Database family. Class 8: Accessory Factors Involved in Transport; subclass 8.A: Auxiliary transport proteins.

The Blood Vessel Epicardial Substance (BVES) Family BVES os a cell adhesion molecule involved in the establishment and/or maintenance of cell integrity, and the formation and regulation of the tight junction (TJ) paracellular permeability barrier in epithelial cells (Osler et al. 2005). It also plays a role in VAMP3-mediated vesicular transport and recycling of different receptor molecules through its interaction with VAMP3. It induces primordial adhesive contact and aggregation of epithelial cells in a Ca2+-independent manner and is involved in striated muscle regeneration and repair, and in the regulation of cell spreading. It plays a regulatory function in heart rate dynamics mediated, at least in part, through cAMP-binding and, probably, by increasing cell surface expression of the potassium channel KCNK2 while enhancing current density (Schindler et al. 2016).